Chitosan Oligosaccharide Inhibits the Synthesis of Milk Fat in Bovine Mammary Epithelial Cells through AMPK-Mediated Downstream Signaling Pathway
Chitosan Oligosaccharide Inhibits the Synthesis of Milk Fat in Bovine Mammary Epithelial Cells through AMPK-Mediated Downstream Signaling Pathway. Jing Fan, et al. Animals (Basel). 2022 Jul;12(13):1692. PMC9265072, F4

The above figure summarizes the mechanism of Chitosan oligosaccharide (COS) inhibiting milk fat synthesis in bovine mammary epithelial cells (BMECs). COS reduce the synthesis of milk fat in BMECs through AMPK/SREBP1/SCD1, AMPK/PPARα and AMPK/HSL signaling pathways.

Candidate Homo sapiens genes, from OCR of the figure and alias matching: SREBF1, LIPE, SCD, FAT1, PRKAA1, PRKAA2, PRKAB1, PRKAB2, PRKAG1, PRKAG2, PRKAG3, CD36
